Organism: Homo sapiens
Source: DIANA-TarBase

Experimentally supported targets (38):
CLTC, VAMP8, SBNO1, WDR26, APOOL, TADA1, CD200, DPP8, TNIK, ARF3, NRAS, KLF7, SIAH2, PCNX1, TIFA, PKN2, HVCN1, ASPM, SEMA4A, TRRAP, R3HDM4, MBNL1, TXLNA, CTDSPL2, SON,
ATRX, CHD9, ETF1, RPRD1B, ZMAT3, KPNB1, TSPAN31, PPIL2, SMG1, AKAP11, BMAL2, NDE1, FAM168B

microRNA: hsa-miR-2278
